Level of organisation: Molecular
Cell type: hepatocyte
Component: process DNA alkylation (GO:0006305), object Nuclear deoxyribonucleic acid (FMA:67194), action abnormal
Upstream events: Metabolism of AFB1, Production of Reactive Electrophiles
Downstream events: Clonal Expansion/Cell Proliferation, to form Altered Hepatic Foci (AHF); Tumorigenesis, Hepatocellular carcinoma; Increased, Insufficient repair or mis-repair of pro-mutagenic DNA adducts; Increase, DNA damage
Taxa (evidence): rainbow trout (high), Human, rat, mouse (high), chickens, ducks, turkeys (high)

Name: Formation, Pro-mutagenic DNA Adducts
Key event 373, AOP-Wiki

Part of:
- AFB1: Mutagenic Mode-of-Action leading to Hepatocellular Carcinoma (HCC) (AOP 46, as molecular initiating event)
- DNA adduct formation leading to kidney failure (AOP 472, as molecular initiating event)

How it works:
Evidence Supporting Essentiality
Strong
Evidence supporting the formation of an AFB1-induced pro-mutagenic DNA adduct as the molecular initiating event (MIE) is strong and stems from many datasets in different biological systems. The formation of N7-AFB1-G DNA adducts after AFB1 exposure has been demonstrated across phyla, from bacteria through yeast, fish, birds, and including many mammalian systems up through non-human primates and humans (Croy et al., 1978; IARC, 1993; Cupid et al., 2004).
The reactive metabolite AFB1 exo-epoxide intercalates into DNA and then binds to the nucleophilic N7-G residue via an SN2 reaction. This N7-G DNA adduct can then spontaneously ring-open to form the more highly pro-mutagenic 8,9-dihydro-8-(2,6-diamino-4-oxo-3,4-pyrimid-9-yl-foramido-9-hydroxyaflatoxin B1, or formamidopyrimidine adduct, AFB1-FAPy (Brown et al., 2006).
The essentiality of this MIE is demonstrated by the effects of modulation of metabolism to reactive forms. Inhibition of activation results in reduced formation of the critical exo-epoxide. Likewise, increased GST activity results in increased metabolism of the exo-epoxide to less toxic forms. In both cases, less reactive metabolite is available to form DNA adducts, resulting in fewer adducts (Guengerich et al., 1996). Pre-treatment of rats with oltipraz provides a specific example, wherein a 65-70% reduction in AFB1-induced DNA adducts was demonstrated due to increased GST activity; this corresponds with a subsequent 100% reduction in liver tumors (Roebuck et al., 1991; Kensler et al., 1998).
Another line of evidence for essentiality of the MIE is the recognized species difference in sensitivity to AFB1-induced liver tumors between mice and rats. Mice, with considerably increased metabolic activation of AFB1 to the exo-epoxide compared with rats, are nonetheless much less sensitive to AFB1-induced liver tumors (Degen and Neumann, 1981). This difference is believed to be due to the constitutive presence of GST-alpha activity in mice vs. rats, where this activity is not found (Monroe and Eaton, 1987).
Taxonomic Applicabilty
AFB1-induced DNA adduct measurements have focused mainly on mammalian species, including rats, mice, non-human primates, and humans; however, all species capable of metabolic activation of AFB1 to the exo-epoxide—including yeast, birds, and fish--will form the pro-mutagenic N7-AFB1-G DNA and AFB1-FAPy adducts described above (IARC, 1993).
How this Key Event works
The initial AFB1-induced pro-mutagenic DNA adduct is the 8,9-dihydro-8-(N7-guanyl)-9-hydroxyaflatoxin B1 adduct, or N7-AFB1-G (Croy et al., 1971). Once the exo-epoxide is bound to the N7-guanine, it can then ring-open to form the more highly pro-mutagenic 8,9-dihydro-8-(2,6-diamino-4-oxo-3,4-pyrimid-9-yl-foramido)-9-hydroxyaflatoxin B1, or formamidopyrimidine adduct, AFB1-FAPy (Brown et al., 2006).
The N7-AFB1-G adduct has a short half-life; it can spontaneously depurinate, leaving an apurinic (AP) site, a DNA lesion that typically is rapidly repaired (Denissenko et al., 1998). AP sites are the predominant background or endogenous lesion identified to date in DNA from control rats, with about 30,000 AP sites/cell present ubiquitously and continually (Swenberg et al., 2011). Thus, although the N7-AFB1-G is considered to be a pro-mutagenic lesion due to its capability to intercalate in DNA and its bulkiness (Bailey et al., 1996), it may not be the most important DNA adduct in the process of AFB1-induced tumorigenesis.
The AFB1-FAPy adduct has a longer half-life and demonstrates higher mutagenic efficiency or potency than the N7-AFB1-G (Brown et al., 2006). Data indicate that about 20% of the N7-AFB1-G adducts undergo opening of the ring to become AFB1-FAPy adducts (Bedard et al., 2005; Croy and Wogan, 1981a); others report that by about 24 post-exposure, AFB1-FAPy adducts predominate (Boysen et al., 2009; Croy and Wogan, 1981a). These adducts do not spontaneously depurinate, thus can accumulate over time, which likely contributes to their increased mutagenic efficacy (Smela et al., 2002).
The pro-mutagenicity of these two adducts was demonstrated by assessing their mutant frequencies (MF) in non-human primate-derived cell line COS-7; these cells employ an error-prone replication bypass repair system. The N7-AFB1-G adducts demonstrated a MF of 45% in COS-7 cells (Lin et al., 2014a), while the N7-AFB1-FAPy adduct MF was 97% (Lin et al., 2014b).

How it is measured or detected:
Sensitive analytical techniques are available for structural quantification of the AFB1-specific DNA adducts, including the N7-AFB1-G and AFB1-FAPy adducts (Himmelstein et al., 2009). DNA is isolated from tissues or cells and the isolated DNA subjected to neutral thermal or enzyme or acid hydrolysis. This releases the adducted bases, which are then further analyzed with specialized approaches. Techniques include high pressure liquid chromatography (HPLC) or liquid chromatography (LC) separation coupled with tandem mass spectrometry (HPLC-MS/MS or LC-MS/MS). These techniques allow for definitive identification of the AFB1-related adducts using authentic standards. These capabilities can be further enhanced by the use of stable isotope-labelled test materials, e.g., with 13C, 15N, or D3. More sensitivity is reported with accelerated mass spectrometry (AMS) approaches; these require the use of radiolabelled (14C) test material but can detect adducts down into the attomolar range. Demonstration of dose-responses of adduct formation and temporal-response relationships are possible with administration of a variety of dose regimens, including repeated doses

Taxonomic applicability:
AFB1-induced DNA adduct measurements have focused mainly on mammalian species, including rats, mice, non-human primates, and humans; however, all species seem capable of metabolic activation of AFB1 to the exo-epoxide, including yeast, birds, and fish. These will form the pro-mutagenic N7-AFB1-G DNA and AFB1-FAPy adducts described above (Croy et al., 1978; IARC, 1993; Cupid et al., 2004; Lin et al., 2014b; Smela et al., 2002).

References:
Bailey EA, Iyer RS, Stone MP, et al. (1996). Mutational properties of the primary aflatoxin B1-DNA adduct. Proc Natl Acad Sci USA, 93, 1535–1539.
Bedard L, Alessi, M, Davey SK, Massey TE (2005). Susceptibility to aflatoxin B1-induced carcinogenesis correlates with tissue-specific differences in DNA repair activity in mouse and in rat. Cancer Res 65:1265-1270.
Boysen G, Pachkowski BF, Nakamura J, Swenberg JA. (2009). The formation and biological significance of N7-guanine adducts. Mutat Res, 678, 76–94.
Brown KL, Deng JZ, Iyer RS, Iyer LG, Voehler MW, Stone MP, Harris CM, Harris TM (2006). Unraveling the aflatoxin-FAPY conundrum: Structural basis of the formamidopyrimidine-type DNA adduct of aflatoxin B1. J Am Chem Soc 128:15188-15199.
Croy RG, Wogan GN (1981a). Temporal patterns of covalent DNA adducts in rat liver after single and multiple doses of aflatoxin B1. Cancer Res 41:197-203.
Croy RG, Wogan GN (1981b). Quantitative comparison of covalent aflatoxin-DNA adducts formed in rat and mouse livers and kidneys. J Natl Cancer Inst 66:761-768.
Croy RG, Essigman JM, Reinhold VN, Wogan GN (1978). Identification of the principal aflatoxin N1-DNA adduct formed in vivo in rat liver. Proc Natl Acad Sci USA 75:1745-1749.
Cupid BC, Lightfoot TJ, Russell D, Grant SJ, Turner PC, Dingley KH, Curtis KD, Leveson SH, Turteltaub KW, Garner RC (2004). The formation of AFB1-macromolecular adducts in rats and humans at dietary levels of exposure. Food Chem Toxicol 42:559-569.
Degen GH, Neumann HG (1981). Differences in aflatoxin B1-susceptibility of rat and mouse are correlated with the capability in vitro to inactivate aflatoxin B1-epoxide. Carcinogenesis 2:299–306.
Denissenko MF, Koudriakova TB, Smith L, O'Connor TR, Riggs AD, and Pfeifer GP. The p53 codon 249 mutational hotspot in hepatocellular carcinoma is not related to selective formation or persistence of aflatoxin B1 adducts. Oncogene. 1998, Dec 10;17(23):3007-14.
Egner PA, Groopman JD, Wang J-S, Kensler TW, Friesen MD (2006). Quantification of aflatoxin-B1-N7-Guanine in human urine by high-performance liquid chromatography and isotope dilution tandem mass spectrometry. Chem Res Toxicol 19:1191-1195.
Groopman JD, Roebuck BD, Kensler TW. (1992). Molecular dosimetry of aflatoxin DNA adducts in humans and experimental rat models. Prog Clin Biol Res. 374:139-155.
Guengerich FP, Johnson WW, Ueng Y-F, Yamazaki H, Shimada T (1996). Involvement of Cytochrome P450, glutathione S-transferase, and epoxide hydrolase in the metabolism of aflatoxin B1 and relevance to risk of human liver cancer. Environ Health Perspect. 104(Suppl 3):557-562.
Himmelstein MW, Boogaard PJ, Cadet J, et al. (2009). Creating context for the use of DNA adduct data in cancer risk assessment: II.Overview of methods of identification and quantitation of DNA damage. Crit Rev Toxicol, 39, 679–694.
IARC (1993). Some Naturally Occurring Substances: Food Items and Constituents, Heterocyclic Aromatic Amines and Mycotoxins. IARC Monographs on the Evaluation of Carcinogenic Risk to Humans. Vol. 56, 245-395.
Kensler TW, He X, Otieno M, et al. (1998). Oltipraz chemoprevention trial in Qidong, People’s Republic of China: Modulation of serum aflatoxin albumin adduct biomarkers. Cancer Epidemiol Biomarkers Prev, 7, 127–34.
Lin YC, Li L, Makarova AV, Burgers PM, Stone MP, Lloyd RS. (2014a). Error-prone replication bypass of the primary aflatoxin B1 DNA adduct, AFB1-N7-Gua. J Biol Chem. 289:18497-18506.
Lin YC, Li L, Makarova AV, Burgers PM, Stone MP, Lloyd RS. (2014b). Molecular basis of aflatoxin-induced mutagenesis-role of the aflatoxin B1-formamidopyrimidine adduct. Carcinogenesis 35(7):1461-1468.
Lutz, W. (1987). Quantitative evaluation of DNA-binding data in vivo for low-dose extrapolations. Arch.Toxicol, Suppl. 11: 66-74.
Monroe DH, Eaton DL. (1987). Comparative effects of butylated hydroxyanisole on hepatic in vivo DNA binding and in vitro biotransformation of aflatoxin B1 in the rat and the mouse. Toxicol Appl Pharmacol, 90, 401–409.
Roebuck BD, Liu Y-L, Rogers AE, et al. (1991). Protection against aflatoxin B1-induced hepatocarcinogenesis in F344 rats by 5-(2-pyrazinyl)-4-methyl-1,2-dithiole-3-thione (oltipraz): predictive role for short term molecular dosimetry. Cancer Res, 51, 5501–5506.
Smela ME, Hamm ML, Henderson PT, Harris CM, Harris TM, Essigmann JM (2002). The aflatoxin B(1) formamidopyrimidine adduct plays a major role in causing the types of mutations observed in human hepatocellular carcinoma. Proc Natl Acad Sci USA 99:6655-6660.
Swenberg JA, Lu K, Moeller BC, et al. (2011). Endogenous versus exogenous DNA adducts: their role in carcinogenesis, epidemiology, and risk assessment. Tox Sci, 120, S130–45.